SynGO synapse annotation of Vamp7
Organism: Rattus norvegicus
Type: Gene Ontology causal activity model
Rationale: Reelin (RELN) increases spontaneous neurotransmitter release by selectively mobilizing VAMP7 containing synaptic vesicles (and leaves vesicles harboring other vesicular SNAREs relatively unaffected). Reelin increases the frequency of spontaneous neurotransmission (Fig. 1), selectively augments spontaneous SV trafficking without altering the properties of evoked neurotransmission (Fig. 2) and Reelin-induced increase in spontaneous release requires SNAP-25 but not syb2 (Fig. 4). Figure 6: Dual color analysis of vesicular SNARE trafficking reveals that VAMP7 specifically responds to Reelin application. "Reelin could selectively increase the rate of trafficking of VAMP7-pHluorin-containing vesicles, while syb2-mOrange labeled vesicles in the same boutons were unaffected (Figure 6E and F). Collectively, these data demonstrate that within a given presynaptic terminal, Reelin selectively mobilizes a subset of VAMP7-containing SVs and leaves vesicles harboring other vesicular SNAREs relatively unaffected." Figure 7: VAMP7 knockdown is necessary and sufficient to abolish the effect of Reelin. "To further examine whether VAMP7 expression is indeed required for the effect of Reelin on spontaneous neurotransmitter release, we infected neurons with shRNA constructs directed against VAMP7, VAMP4 or vti1a" "Uninfected control neurons and neurons infected with the vti1a- and VAMP4-KD constructs still responded to Reelin (Figure 7C-F, I), while knockdown of VAMP7 using either the VAMP7-KD3 or VAMP7-KD4 construct abolished the effect of Reelin" "Taken together, these results provide further support that Reelin mobilizes a specific subset of SVs containing VAMP7 to facilitate spontaneous neurotransmission.". Experimental description: M&M: "Dissociated hippocampal cultures were prepared from postnatal day 0-3 Sprague Dawley rats of either sex as described previously (Kavalali et al., 1999)."
Gene products: Vamp7

Annotated activities:
1. activity of Vamp7 [RNAi, cell-based assay, patch-clamp recording, pharmacological assay: PMID 24210904]
   part of: synaptic vesicle exocytosis [PMID 24210904]